De novo pyrimidine ribonucleotides biosythesis
Source: PANTHER, through Pathway Commons. Organism: Homo sapiens.
The pairs below are inferred automatically from reactions and complexes. Any citations are for those, not for the pair itself.

Network:
CTPS1 catalyses a step that precedes the step catalysed by NME1, NME2, NME3, NME4.
CTPS2 catalyses a step that precedes the step catalysed by NME1, NME2, NME3, NME4 [PMID 1968061, 3511062].
DSCAML1 catalyses a step that precedes the step catalysed by CTPS1, CTPS2.
Each of NME1, NME2 catalyses a step that precedes the step catalysed by CTPS1 [PMID 9924799, 16179339]; CTPS2 [PMID 9924799, 10899599, 16179339].
NME3 catalyses a step that precedes the step catalysed by CTPS1 [PMID 16179339]; CTPS2 [PMID 10899599, 16179339].
ADP is consumed under control of NME1, NME2 [PMID 15242782]; NME3; NME4 [PMID 9099850].
hydrogencarbonate is consumed under control of CAD [PMID 19472, 4684686, 8619816]; CPS1 [PMID 6249820, 7248316, 10347186, 12853138].
UDP is consumed under control of DSCAML1, NME1, NME2, NME3.
glutamine is consumed under control of CAD, CPS1, CTPS1, CTPS2.
dihydroorotate is consumed under control of DHODH.
CTP(4-) is consumed under control of NME1, NME2 [PMID 7050910]; NME3; NME4 [PMID 9099850].
UTP(4-) is consumed under control of CTPS1, CTPS2 [PMID 10899599, 16179339, 16820675].
uridine 5'-monophosphate is used to produce UDP.
ADP is used to produce CDP; ATP(4-) [PMID 195572, 8843353, 9099850, 9434148, 11485571, 15242782 and 1 more].
hydrogencarbonate is used to produce glutamate(2-).
UDP is used to produce UTP(4-).
glutamine is used to produce CTP(4-), glutamate(2-).
dihydroorotate is used to produce hydrogen peroxide, orotate.
CTP(4-) is used to produce CDP; ATP(4-) [PMID 1851158, 7050910, 9099850, 9488696, 10799505, 11277919 and 3 more].
UTP(4-) is used to produce glutamate(2-); CTP(4-) [PMID 10899599, 16179339, 16820675].
Each of CAD, CPS1 controls production of glutamate(2-).
Each of CTPS1, CTPS2 controls production of glutamate(2-); CTP(4-) [PMID 10899599, 16179339, 16820675].
DHODH controls production of hydrogen peroxide; orotate [PMID 165196, 6105839, 9693067, 10727948, 10889450, 13115431].
DSCAML1 controls production of UTP(4-).
Each of NME1, NME2 controls production of CDP; ATP(4-) [PMID 15242782]; UTP(4-) [PMID 1851158, 9488696, 9924799, 11277919, 12972261, 13211603].
NME3 controls production of ATP(4-), CDP, UTP(4-).
NME4 controls production of CDP; ATP(4-) [PMID 9099850].
ADP reacts with CTP(4-) [PMID 7050910, 9099850].
5-O-phosphono-alpha-D-ribofuranosyl diphosphate reacts with orotate.
hydrogencarbonate reacts with glutamine.
glutamine reacts with UTP(4-).

Genes (10): CAD, CPS1, CTPS1, CTPS2, DHODH, DSCAML1, NME1, NME2, NME3, NME4
Small molecules (14): 5-O-phosphono-alpha-D-ribofuranosyl diphosphate; ADP; ATP(4-); CDP; CTP(4-); UDP; UTP(4-); dihydroorotate; glutamate(2-); glutamine; hydrogen peroxide; hydrogencarbonate; orotate; uridine 5'-monophosphate